Organism: Homo sapiens
Source: OmniPath curated transcription factor targets

Targets, with the resources that list them (1):
- FXYD2 (FXYD domain containing ion transport regulator 2): CollecTRI, SIGNOR, TRRUST; PMID 24204001

Transcription factor: PCBD1 (pterin-4 alpha-carbinolamine dehydratase 1)
